Nature and nurture: Confluence of pathway determinism with metabolic and chemical serendipity diversifies Monascus azaphilone pigments
PMC6470053

Possible Homo sapiens genes, matched automatically to the figure's text: H1-5, H1-1, RC3H1, H1-3
